Category: tgf beta binding
Organism: Homo sapiens
Source: OmniPath, functional category of intercellular communication
Parent category: ligand regulator

Members (1):
- LTBP4